# sonidegib
Type: chemical
Organism: Homo sapiens
Identifier: CHEBI:90863

Targets:
- sonidegib (chemical) down-regulates SMO by chemical inhibition. Other, PMID 21679342, PMID 21041712